Retinoid isomerohydrolase (gene RPE65, UniProt Q16518, HMDBP01797, locus 1p31); also called All-trans-retinyl-palmitate hydrolase, Retinal pigment epithelium-specific 65 kDa protein, Retinol isomerase

Organism: Homo sapiens
Type: enzyme
EC: 3.1.1.64, 5.3.3.22
Location: Cell membrane; Lipid-anchor; Cytoplasm
General function: Secondary metabolites biosynthesis, transport and catabolism
Specific function: Plays important roles in the production of 11-cis retinal and in visual pigment regeneration. The soluble form binds vitamin A (all-trans-retinol), making it available for LRAT processing to all-trans-retinyl ester. The membrane form, palmitoylated by LRAT, binds all-trans-retinyl esters, making them available for IMH (isomerohydrolase) processing to all-cis-retinol. The soluble form is regenerated by transferring its palmitoyl groups onto 11-cis-retinol, a reaction catalyzed by LRAT. The enzymatic activity is linearly dependent of the expression levels and membrane association.
Domains: RPE65 (PF03055)

Reactions
An all-trans-retinyl ester + Water = 11-cis-Retinol + a fatty acid (experimental data)
Retinyl ester + Water = 11-cis-Retinol + Fatty acid (experimental data; R08388)

Pathways
Retinol Metabolism (SMP00074); Retinol metabolism (map00830); Vitamin A Deficiency (SMP00336)

Associated metabolites
Retinyl ester; Water; 11-cis-Retinol

Gene Ontology
Biological process: vitamin A metabolic process; visual perception; response to stimulus
Cellular component: endoplasmic reticulum; plasma membrane; organelle membrane
Molecular function: all-trans-retinyl-palmitate hydrolase, 11-cis retinol forming activity; isomerase activity; all-trans-retinyl-ester hydrolase, 11-cis retinol forming activity; metal ion binding

References
PMID 15489334, PMID 16710414, PMID 7633413, PMID 9501220, PMID 19049981, PMID 16198348, PMID 16116091, PMID 9326941, PMID 9801879, PMID 10090910, PMID 10766140, PMID 11095629, PMID 11462243, PMID 12960219, PMID 14611946, PMID 14962443, PMID 15024725, PMID 15557452, PMID 16205573